Reaction: Methylacetylphosphonate + DXP synthase <-> Enzyme-ligand complex (SABIO-RK)

Escherichia coli: 1-deoxy-D-xylulose-5-phosphate synthase (EC 2.2.1.7), dxs (P77488). Source: 1-Deoxy-D-xylulose 5-phosphate synthase catalyzes a novel random sequential mechanism (PMID 21878632).
  Methylacetylphosphonate + DXP synthase => Enzyme-ligand complex